Equation: (S)-1-hydroxy-N-methylcanadine + reduced [NADPH--hemoprotein reductase] + O2 = (13S,14R)-1,13-dihydroxy-N-methylcanadine + oxidized [NADPH--hemoprotein reductase] + H2O + H(+)
Left side:
- (S)-1-hydroxy-N-methylcanadine: CHEBI:141633; formula C21H24NO5, charge 1; SMILES COc1ccc2c(c1OC)C[N+]1(C)CCc3cc4c(c(O)c3[C@@H]1C2)OCO4
- reduced [NADPH--hemoprotein reductase]: GENERIC:11964; reactive part FMNH2 (CHEBI:57618)
- O2 [dioxygen]: CHEBI:15379; formula O2, charge 0; SMILES O=O
Right side:
- (13S,14R)-1,13-dihydroxy-N-methylcanadine: CHEBI:141639; formula C21H24NO6, charge 1; SMILES COc1ccc2c(c1OC)C[N+]1(C)CCc3cc4c(c(O)c3[C@@H]1[C@H]2O)OCO4
- oxidized [NADPH--hemoprotein reductase]: GENERIC:11965; reactive part FMN (CHEBI:58210)
- H2O [water]: CHEBI:15377; formula H2O, charge 0; SMILES O
- H(+) [hydron]: CHEBI:15378; formula H, charge 1; SMILES [H+]
Reaction SMILES (left to right): [H][C@@]12CC3=C(C[N+]1(C)CCC1=C/C4=C(OCO4)/C(O)=C\12)C(OC)=C(OC)C=C3.CC1=C(C)C=C2C(=C1)NC1=C(NC(=O)NC1=O)N2C[C@H](O)[C@H](O)[C@H](O)COP(=O)([O-])[O-].O=O>>[H][C@]12C3=C(\O)C4=C(\C=C/3CC[N+]1(C)CC1=C(C=CC(OC)=C1OC)[C@@H]2O)OCO4.CC1=C(C)C=C2C(=C1)/N=C1/C(=O)[N-]C(=O)N=C1N2C[C@H](O)[C@H](O)[C@H](O)COP(=O)([O-])[O-].[H]O[H].[H+]
Status: approved, chemically balanced.

Enzymes curated in Swiss-Prot (1 proteins, 1 organisms):
- Papaver somniferum (Opium poppy): CYP82X2 (I3PLR0; physiological direction left-to-right; experimental; PMID:25485687, PMID:27378283)

Literature: PMID:29610307, PMID:27378283, PMID:25485687

Enzyme classification: EC 1.14.14.163, (S)-1-hydroxy-N-methylcanadine 13-hydroxylase
Cross-references: MetaCyc RXN-19906
Rhea entry RHEA:57380.
